Organism: Toxoplasma gondii ME49
Source: Library of Apicomplexan Metabolic Pathways (LAMP)

Enzymes:
- Fatty acid synthase I (mammlaian/fungal type); EC Number: 2.3.1.85; Gene id: TGME49_294820
- Polyketide synthase; EC Number: 2.3.1.85; Gene id: TGME49_204560
- Polyketide synthase; EC Number: 2.3.1.85; Gene id: TGME49_236980
- Polyketide synthase; EC Number: 2.3.1.85; Gene id: TGME49_236990
- Carbonic anhydrase; EC Number: 4.2.1.1; Gene id: TGME49_259950; Protein localisation: Nucleus; Localisation data source: Previous publication
- Carbonic anhydrase; EC Number: 4.2.1.1; Gene id: TGME49_297070; Protein localisation: Plasma membrane; Localisation data source: Previous publication
- Cytosolic acetyl-CoA carboxylase (ACCase2); EC Number: 6.3.4.14; 6.4.1.2; Gene id: TGME49_218560; Protein localisation: Cytosol; Localisation data source: Apiloc
- Acyl-carrier protein; EC Number: none; Gene id: TGME49_270310

Pathway name: Fatty acid elongation in the cytosol (FAS I system)

The de novo biosynthesis of fatty acids takes place through the cytosolic FAS I system in mammals and fungi. In FAS I system, a single multifunctional enzyme carries out the functions of beta-ketoacyl-ACP synthase, 3-oxoacyl-ACP reductase, 3-hydroxyacyl-ACP dehydratase, Enoyl-ACP reductase and ACP-acyl transferase. This systems is also present in apicomplexans such as Toxoplasma and Cryptosporidium species and it is evident from the possessions of genes for larger multifunctional fatty acid synthase I and polyketide synthases in the gene models. The phylogenetic analysis has showed that Cryptosporidium parvum fatty acid synthase is evolutionarily related to the C. parvum polyketide synthase and also phylogenetically closer to bacterial polyketide synthases than to eukaryotic fatty acid synthases [1]. This suggests that FAS I can be a possible drug target. In contrast to seven enzymatic domains of mamalian enzyme, C. parvum enzyme contains 21 domains arranged in starter unit containing fatty acid ligase and an acyl-carrier protein, three elongation modules each containing five enzymatic domains performing above mentioned functions and an acyl carrier protein domain and the termination domain [2]. Although there were no experimental studies made with Toxoplasma FASI, the cloning, expression and substrate inhibition studies of recombinant loading unit of C. parvum FASI by Zhu et al has showed that the potential substrates are fatty acids of C12-C24 chain length with higher preference for C16 suggesting the role for apicomplexan FAS I in elongation rather than de novo biosynthesis [3]. On the basis of the presence of three functional elongation modules and the preference for C16 as substrate, it has been suggested that this enzyme catalyses three cycles of elongation adding 6 carbon chain length and produces C22 fatty acids [4]. Although it is not feasible to identify the products of even larger polyketide synthase of C. parvum, it has been identified that these also prefer long-chain fatty acids with increased affinity for C16 palmitoic acid [5].

Sources and fates of metabolites:
- substrate Fatty acid (upto C16), from Fatty acid biosynthesis in the apicoplast, Host
- product Fatty acid (upto C22)
- substrate Fatty acid elongation in the ER, Fatty acid recycling and degradation, Phosphatidylethanolamine and phosphatidylserine metabolism
- substrate Acetyl-CoA
- substrate Tricarboxylic acid (TCA) cycle, Fatty acid recycling and degradation, Leucine, isoleucine and valine metabolism, Pyruvate metabolism
- substrate ACP, from Pantothenate and CoA biosynthesis
